Cardiac metabolic alterations in heart failure
Heart failure and diabetes: metabolic alterations and therapeutic interventions: a state-of-the-art review from the Translational Research Committee of the Heart Failure Association–European Society of Cardiology. Christoph Maack, et al. Eur Heart J. 2018 Dec 21;39(48):4243-4254. PMC6302261, Figure 2

Cardiac metabolic alterations in heart failure. In heart failure, increased uptake of free fatty acids and glucose into the cytosol is uncoupled from mitochondrial uptake and oxidation of free fatty acid and pyruvate, respectively. This provokes accumulation of metabolic intermediates in the cytosol which can trigger lipo- and glucotoxicity. Instead, utilization of ketone bodies is increased in heart failure. Impaired overall substrate oxidation reduces Krebs cycle (TCA) activity, oxidizing electron donors NADH and FADH2 for the electron transport chain (ETC). This reduces metabolic flux through creatine kinase (CK), thereby the phosphocreatine (PCr) to ATP ratio. β-Ox., β-oxidation; CPT-1/2, carnitine palmitoyltransferase type 1/2; FA-CoA, fatty acyl-coenzyme A; FACS, fatty acyl-coenzyme A synthetase; FAT/CD36, fatty acid translocase; GLUT 1/4, glucose transporters 1/4; G6P, glucose-6-phosphate; PDH, pyruvate dehydrogenase complex; PPP, pentose phosphate pathway; Polyol P., Polyol pathway; TAG, triacylglycerol; UDPGlcNac, UDP-glycnacylation. Red arrows (↓↑) indicate the changes in heart failure.
